(2R)-hydroxyhexanoate + FAD + H(+) = 2-oxohexanoate + FADH2
Rhea reaction RHEA:82491

Left side:
- (2R)-hydroxyhexanoate: CHEBI:232386; formula C6H11O3, charge -1; SMILES CCCC[C@@H](O)C(=O)[O-]
- FAD [FAD(3−)]: CHEBI:57692; formula C27H30N9O15P2, charge -3; SMILES Cc1cc2nc3c(=O)[n-]c(=O)nc-3n(C[C@H](O)[C@H](O)[C@H](O)COP(=O)([O-])OP(=O)([O-])OC[C@H]3O[C@@H](n4cnc5c(N)ncnc54)[C@H](O)[C@@H]3O)c2cc1C
- H(+) [hydron]: CHEBI:15378; formula H, charge 1; SMILES [H+]
Right side:
- 2-oxohexanoate: CHEBI:35177; formula C6H9O3, charge -1; SMILES CCCCC(=O)C(=O)[O-]
- FADH2 [FADH2(2−)]: CHEBI:58307; formula C27H33N9O15P2, charge -2; SMILES Cc1cc2c(cc1C)N(C[C@H](O)[C@H](O)[C@H](O)COP(=O)([O-])OP(=O)([O-])OC[C@H]1O[C@@H](n3cnc4c(N)ncnc43)[C@H](O)[C@@H]1O)c1[nH]c(=O)[nH]c(=O)c1N2
Reaction SMILES (left to right): CCCC[C@@H](O)C(=O)[O-].CC1=CC2=C(C=C1C)N(C[C@H](O)[C@H](O)[C@H](O)COP(=O)([O-])OP(=O)([O-])OC[C@H]1O[C@@H](N3C=NC4=C3N=CN=C4N)[C@H](O)[C@@H]1O)C1=NC(=O)[N-]C(=O)C1=N2.[H+]>>CCCCC(=O)C(=O)[O-].CC1=CC2=C(C=C1C)N(C[C@H](O)[C@H](O)[C@H](O)COP(=O)([O-])OP(=O)([O-])OC[C@H]1O[C@@H](N3C=NC4=C3N=CN=C4N)[C@H](O)[C@@H]1O)C1=C(N2)C(=O)NC(=O)N1
Status: approved, chemically balanced.
Gene Ontology function: GO:0140174 (2R)-2-hydroxycarboxylate dehydrogenase activity
Specific form of: a (2R)-2-hydroxycarboxylate + FAD + H(+) = a 2-oxocarboxylate + FADH2 (RHEA:82511)

Enzymes curated in Swiss-Prot (3 proteins, 3 organisms):
- Mus musculus (Mouse): Ldhd, D-lactate dehydrogenase, mitochondrial (Q7TNG8; physiological direction left-to-right; experimental; PMID:37863926)
- Danio rerio (Zebrafish) (Brachydanio rerio): ldhd, D-lactate dehydrogenase, mitochondrial (F1QXM5; physiological direction left-to-right; by similarity)
- Homo sapiens (Human): LDHD, D-lactate dehydrogenase, mitochondrial (Q86WU2; physiological direction left-to-right; by similarity)

Literature: PMID:37863926
